# response regulator aspartate phosphatase A (stage 0 sporulation protein L)
KEGG ortholog K06359
Symbol: rapA, spo0L
EC: 3.1.-.-

Pathways:
Quorum sensing (map02024)

Genes in model organisms:
Bacillus subtilis subsp. subtilis 168: rapA

References:
Diaz AR et al. Bacillus subtilis RapA phosphatase domain interaction with its substrate, phosphorylated Spo0F, and its inhibitor, the PhrA peptide. J Bacteriol 194:1378-88 (2012) doi:10.1128/JB.06747-11
